Relations of Homo sapiens RPL4P6 in Comparative Toxicogenomics Database, through Pathway Commons

RPL4P6 is affected by sodium arsenite [PMID 34032870].